Reaction: CO2 (MNXM13) + hydroquinone (MNXM376) = H(+) (MNXM1) + 2,5-dihydroxybenzoate (MNXM850)
Mass and charge balanced.

The same reaction in each source database:
- KEGG: 2,5-Dihydroxybenzoate <=> Hydroquinone + CO2
- MetaCyc: gentisate + H+ => hydroquinone + CO2
- Rhea: 2,5-dihydroxybenzoate + H(+) = hydroquinone + CO2
- ModelSEED: H+ + Gentisate = CO2 + Quinol

Names: gentisate carboxy-lyase; Gentisate carboxy-lyase; 2,5-dihydroxybenzoate carboxy-lyase (hydroquinone-forming); 2,5-dihydroxybenzoate decarboxylase; R02489; gentisate decarboxylase
EC numbers: 4.1.1.62 (gentisate decarboxylase)
Source identifiers: KEGG R02489, MetaCyc GENTISATE-DECARBOXYLASE-RXN, Rhea 21312, ModelSEED rxn01803
MetaNetX MNXR107540
